Pathway figure: Adaptive immune resistance of acute myeloid leukemia (AML)
Paper: Adaptive resistance: A tumor strategy to evade immune attack. Sheng Yao, et al. Eur J Immunol. 2013 Mar;43(3):576-579. PMC4135307, F1
Text mining of the figure suggests these Homo sapiens genes: CD28, ICOS, IFNG

Caption: Adaptive immune resistance of acute myeloid leukemia (AML). (A) AML cells express costimulatory ligands B7-2 and B7-H2 and support an initial tumor specific T cell activation and expansion by engaging CD28 and ICOS on T cells. Activated T cells release an array of proinflammatory cytokines upon activation, including IFN-γ and TNF-α, which in turn upregulate B7-H1 and B7-DC on AML cells. Inhibitory receptors PD-1 and CTLA-4 are also induced upon T cell activation. (B) In response to the immune attack by activated T cell, AML cells quickly switch to an immune suppressive phenotype by downmodulating B7-H2 expression and upregulating PD-1 ligands, B7-H1 and B7-DC. The adaptive phenotypic change triggers T cell coinhibitory signal through PD-1 pathway to shut down T cell response.
